Sodium glycerophosphate Drug Metabolism (SMP0130566, PW132234)

Organism: Homo sapiens
Category: Metabolite Pathway / Metabolic

Summary
Sodium glycerophosphate is a drug that is not metabolized by the human body as determined by current research and biotransformer analysis. Sodium glycerophosphate passes through the liver and is then excreted from the body mainly through the kidney.

Proteins
Solute carrier organic anion transporter family member 1B1 (SLCO1B1, Q9Y6L6)

Compounds and other labels in the diagram
Liver; Sodium

References
PMID 29126136, PMID 10358072, PMID 10601278, PMID 10644574